Possible Homo sapiens genes, matched automatically to the figure's text: IGF1R, GHRH, SHE, IGF2R, PTEN, MTOR

Caption: The endocrine, paracrine and autocrine regulation of the IGF-1R pathway and therapeutic strategies for its disruption. (a), Systemic regulation at the endocrine level. The GH-IGF-IGFBP is directed by the hypothalamus-hypophysis axis, where GH is produced, and mediated by the hypothalamus GH releasing factors (which include GHRH and somatostatins). Disruption of the hypothalamus and hypophysis axis, and thus GH release inhibition, has been attempted with somatostatin analogues (octeotride) in a Phase III trial []. However, this trial failed to meet the endocrinological and clinical endpoints. Pegvisomant (Pfizer) a human recombinant GH receptor antagonist, has been tested successfully for the treatment of acromegaly []. This pegylated recombinant human analogue of GH can decrease the production and release of IGF-I. Other strategies in preclinical development resulting in the reduction of the proportion of free ligand include antiligand mAbs [] or recombinant IGFBPs. (b) Free-ligand levels at tissue level are also regulated by the presence of the different IGFBPs. This figure illustrates the downstream signalling cascades that result in stimulation of the cell cycle and translation, leading to increased proliferation and growth and inhibition of apoptosis. The IGF-1R pathway can be disrupted by using anti-IGF-1R mAbs and tyrosine kinase inhibitors (TKIs). Another potential strategy is represented by the inhibition of downstream intracellular tyrosine kinase proteins, that is, multiple small molecule inhibitors against PI3K, AKT, RAF, MEK, and mTOR inhibitors []. (Adapted from []).
Paper: Targeting the Insulin-Like Growth Factor 1 Receptor in Ewing's Sarcoma: Reality and Expectations. David Olmos, et al. Sarcoma. 2011;2011:402508. PMC3103989, F1
Pathway figure: Endocrine, paracrine and autocrine regulation of the IGF-1R pathway and therapeutic strategies for its disruption
